MNXR175809: RXN-10692.c

Reaction: CPD-10359 = a (2R,3S,4S)-leucoanthocyanidin
Not balanced or not checked.

The same reaction in each source database:
- ModelSEED rxn21050 (RXN-10692.c): CPD-11512 = CPD-10359
